# Glutamate [NMDA] receptor subunit epsilon-1 (gene GRIN2A, UniProt Q12879, HMDBP01642, locus 16p13.2); also called N-methyl D-aspartate receptor subtype 2A, NMDAR2A, NR2A, hNR2A

Organism: Homo sapiens
Location: Cell membrane; Multi-pass membrane protein; Multi-pass membrane protein; Cell junction; synapse; postsynaptic cell membrane
General function: Involved in ionotropic glutamate receptor activity
Specific function: NMDA receptor subtype of glutamate-gated ion channels possesses high calcium permeability and voltage-dependent sensitivity to magnesium. Activation requires binding of agonist to both types of subunits
Domains: ANF_receptor (PF01094), Lig_chan (PF00060), SBP_bac_3 (PF00497), NMDAR2_C (PF10565)

## Associated metabolites
Calcium; Magnesium; Loperamide; L-Glutamic acid (PMID 17139284, 17016423, 12068077, 11080203, 8886398); Glycine (PMID 17360906, 17403555, 17513636, 17646495, 17405869, 11752352); Meperidine (PMID 10735801); Felbamate (PMID 11752352); Memantine (PMID 15901795, 16009352, 8886398, 9120573, 14530799); Trifluoroacetic acid (PMID 8968191)

## Pathways
3-Methylthiofentanyl Action Pathway (SMP00679); Alfentanil Action Pathway (SMP00413); Alvimopan Action Pathway (SMP00685); Anileridine Action Pathway (SMP00674); Benzocaine Action Pathway (SMP00392); Bupivacaine Action Pathway (SMP00393); Buprenorphine Action Pathway (SMP00684); Carfentanil Action Pathway (SMP00414); Chloroprocaine Action Pathway (SMP00394); Citalopram Action Pathway (SMP00424); Cocaine Action Pathway (SMP00395); Codeine Action Pathway (SMP00405); Desipramine Action Pathway (SMP00423); Dezocine Action Pathway (SMP00676); Dibucaine Action Pathway (SMP00396); Dihydromorphine Action Pathway (SMP00689); Dimethylthiambutene Action Pathway (SMP00680); Diphenoxylate Action Pathway (SMP00675); Escitalopram Action Pathway (SMP00425); Ethylmorphine Action Pathway (SMP00681); Fentanyl Action Pathway (SMP00415); Fluoxetine Action Pathway (SMP00426); Heroin Action Pathway (SMP00407); Hydrocodone Action Pathway (SMP00411); Hydromorphone Action Pathway (SMP00410); Imipramine Action Pathway (SMP00422); Ketobemidone  Action Pathway (SMP00690); Levallorphan Action Pathway (SMP00683); Levobupivacaine Action Pathway (SMP00397); Levomethadyl Acetate Action Action Pathway (SMP00677); Levorphanol Action Pathway (SMP00673); Lidocaine (Local Anaesthetic) Action Pathway (SMP00398); Mepivacaine Action Pathway (SMP00399); Methadone Action Pathway (SMP00408); Methadone Metabolism Pathway (SMP00624); Methadyl Acetate Action Pathway (SMP00678); Morphine Action Pathway (SMP00406); Nalbuphine Action Pathway (SMP00691); Naloxone Action Pathway (SMP00688); Naltrexone Action Pathway (SMP00687); Nicotine Action Pathway (SMP00431); Oxybuprocaine Action Pathway (SMP00400); Oxycodone Action Pathway (SMP00409); Oxymorphone Action Pathway (SMP00412); Pentazocine Action Pathway (SMP00686); Prilocaine Action Pathway (SMP00401); Procaine Action Pathway (SMP00402); Proparacaine Action Pathway (SMP00403); Propoxyphene Action Pathway (SMP00672); Remifentanil Action Pathway (SMP00416); Ropivacaine Action Pathway (SMP00404); Sufentanil Action Pathway (SMP00417); Tramadol Action Action Pathway (SMP00671)

## Gene Ontology
Component: cell part; outer membrane-bounded periplasmic space; periplasmic space; membrane
Function: transmembrane transporter activity; ionotropic glutamate receptor activity; glutamate receptor activity; extracellular-glutamate-gated ion channel activity; excitatory extracellular ligand-gated ion channel activity; extracellular ligand-gated ion channel activity; ligand-gated ion channel activity; ion channel activity; ion transmembrane transporter activity; substrate-specific transmembrane transporter activity; signal transducer activity; transmembrane receptor activity; receptor activity; molecular transducer activity; transporter activity
Process: ion transport; transport; establishment of localization

## References
PMID 17081983, PMID 17287340, PMID 8061049, PMID 8768735